Igdcc4 mouse PMID:34871331
GO-CAM causal activity model. Organism: Mus musculus.

Activities:
1. activity of Igdcc4 [mutant phenotype: PMID 34871331]
   is causally upstream of or within step 2 (response to virus) [mutant phenotype: PMID 34871331]
2. response to virus
   occurs in: renal cortex [PMID 34871331]
3. activity of Igdcc4 [mutant phenotype: PMID 34871331]
   is causally upstream of or within step 4 (response to virus) [mutant phenotype: PMID 34871331]
4. response to virus
   occurs in: lung [PMID 34871331]
5. activity of Igdcc4 [mutant phenotype: PMID 34871331]
   is causally upstream of or within step 6 (response to virus) [mutant phenotype: PMID 34871331]
6. response to virus
   occurs in: nasal cavity [PMID 34871331]

Gene products: Igdcc4